PMM2 (phosphomannomutase 2)
Signalling relations curated in SPIKE. Organism: Homo sapiens.

Interacts with: KPNA6 (IP) [PMID 16713569]; KPNA5 (IP) [PMID 16713569]